# sprouty-related, EVH1 domain-containing protein
KEGG ortholog K04703
Symbol: SPRED

## Diseases
- Noonan syndrome (H01738)
- Legius syndrome (H01986)

## Functional classification
- KEGG Orthology (KO) > Brite Hierarchies > Protein families: metabolism > Protein phosphatases and associated proteins
- Protein phosphatases and associated proteins > Protein serine/threonine phosphatases > Phosphoprotein phosphatases (PPPs) > Protein phosphatase-1 > PP1-interacting proteins (PIPs)

## Genes in model organisms
- Homo sapiens (human): SPRED1, SPRED2, SPRED3
- Mus musculus (house mouse): Spred3, Spred1, Spred2
- Drosophila melanogaster (fruit fly): Spred
- Rattus norvegicus (rat): Spred1, Spred2, Spred3
- Danio rerio (zebrafish): spred1, spred2a, spred3, spred2b

## References
- King JA et al. Distinct requirements for the Sprouty domain for functional activity of Spred proteins. Biochem J 388:445-54 (2005) doi:10.1042/BJ20041284
